aflatrem biosynthetic gene cluster (FunBGCs FBGC00477)

Organism: Aspergillus flavus NRRL 6541
Core enzymes: TC (Pyr4), PT (DMATS)

Genes, in cluster order
- atmD (CAP53937.2; 435 aa, -): DMATS-type prenyltransferase AtmD
- atmQ (CAP53938.1; 529 aa, -): cytochrome P450 monooxygenase AtmQ
- atmB (CAP53939.1; 243 aa, -): terpene cyclase AtmB
- atmA (CAP53940.1; 366 aa, +): hypothetical protein AtmA
- atmP (CAP53941.1; 519 aa, +): cytochrome P450 monooxygenase AtmP

References: PMID 19801473, doi:10.1128/AEM.02146-08